adenine and adenosine salvage VI

Organism: Homo sapiens
Source: HumanCyc (Pathway Commons 12) PWY-6619

Adenosine nucleotides can be synthesized de novo. In that route AMP (AMP) is synthesized via IMP (IMP) and adenylosucc , which is converted to AMP by the action of asl-monomer (see pwy-6126). Note that the free base adenine or the ribonucleoside adenosine are not produced via the de novo pathway. Many organisms can also recycle adenosine nucleotides by a combination of degradation and salvage pathways. The degradation pathways are responsible for the conversion of the nucleotides to the nucleoside (adenosine) and free base form (adenine), and further degradation to compounds that can be catabolized to basic building blocks (for example, see adenosine nucleotides degradation II). However, both adenosine and adenine can be salvaged by certain enzymes, and be converted back to nucleotide form. The enzyme hs08097-monomer (EC 2.7.1.20) can phosphorylate adenosine directly to the mono-nucleotide AMP. The enzyme has been described in bacteria, yeast, plants and animals (PMID 5092557, 8577746, 11115893, 16511094, 17869216, 19329636). Other routes from adenosine to AMP involve two steps, and are described in adenine and adenosine salvage I and pwy-6605. Either of these routes enables the organism to salvage the degradation products of adenosine nucleotides, and recycle them back to nucleotide form.
PMID: 8577746

Steps:

Step 1: adenosine + ATP → AMP + ADP + H+
Inputs: ATP + adenosine
Outputs: ADP + H+ + AMP
Takes place in: cytosol
Catalyst: AK (ADK) (EC 2.7.1.20)

Participating genes (1): ADK